Malate synthase (Malate synthase G, glcB, UniProt A6UYU5)

Organism: Pseudomonas paraeruginosa PA7
EC: 2.3.3.9

Reactions catalysed:
Glyoxylic acid + Water + Acetyl-CoA => Coenzyme A + Hydrogen Ion + L-Malic acid

Function:
Involved in the glycolate utilization. Catalyzes the condensation and subsequent hydrolysis of acetyl-coenzyme A (acetyl-CoA) and glyoxylate to form malate and CoA.